Curated chemical-gene interactions, Comparative Toxicogenomics Database
Organism: Bos taurus

Interactions in context:
- the compound promotes the reaction [Copper results in increased activity of SOD1 protein] (PMID 17070914)

Compound: Carbonic Acid (MeSH D002255)
